N-[(R)-4'-phosphopantothenoyl]-L-cysteine carboxy-lyase
KEGG reaction R03269

Equation:
(R)-4'-Phosphopantothenoyl-L-cysteine <=> Pantetheine 4'-phosphate + CO2

Compounds:
- CO2 (C00011, CO2)
- Pantetheine 4'-phosphate (C01134, C11H23N2O7PS)
- (R)-4'-Phosphopantothenoyl-L-cysteine (C04352, C12H23N2O9PS)

Substrate-product pairs:
- Pantetheine 4'-phosphate / (R)-4'-Phosphopantothenoyl-L-cysteine (RC00822)

Pathways:
- Pantothenate and CoA biosynthesis (map00770)
- Metabolic pathways (map01100)
- Biosynthesis of cofactors (map01240)

Modules:
- Coenzyme A biosynthesis, pantothenate => CoA (M00120)
- Coenzyme A biosynthesis, archaea, 2-oxoisovalerate => 4-phosphopantoate => CoA (M00914)

Enzymes:
- phosphopantothenoylcysteine decarboxylase (EC 4.1.1.36)

Orthologs:
- phosphopantothenoylcysteine decarboxylase (PPCDC, coaC, K01598): human PPCDC; budding yeast CAB3; Arabidopsis ATHAL3B, HAL3A
- phosphopantothenoylcysteine decarboxylase / phosphopantothenate---cysteine ligase (coaBC, dfp, K13038): E. coli dfp

Cross-references:
- RHEA: 16796
